Reactions recorded in HMDB (Homo sapiens)

5-(5,7-dihydroxy-4-oxo-3,4-dihydro-2H-1-benzopyran-2-yl)-7-hydroxy-2-(4-hydroxy-3-methoxyphenyl)-2,3-dihydro-1-benzofuran-3-carbaldehyde = {4-[5-(5,7-dihydroxy-4-oxo-3,4-dihydro-2H-1-benzopyran-2-yl)-3-formyl-7-hydroxy-2,3-dihydro-1-benzofuran-2-yl]-2-methoxyphenyl}oxidanesulfonic acid
5,6,7-trihydroxy-2-[7-hydroxy-2-(4-hydroxy-3-methoxyphenyl)-3-(hydroxymethyl)-2,3-dihydro-1-benzofuran-5-yl]-3,4-dihydro-2H-1-benzopyran-4-one = 6-({5,7-dihydroxy-2-[7-hydroxy-2-(4-hydroxy-3-methoxyphenyl)-3-(hydroxymethyl)-2,3-dihydro-1-benzofuran-5-yl]-4-oxo-3,4-dihydro-2H-1-benzopyran-6-yl}oxy)-3,4,5-trihydroxyoxane-2-carboxylic acid
5,6,7-trihydroxy-2-[7-hydroxy-2-(4-hydroxy-3-methoxyphenyl)-3-(hydroxymethyl)-2,3-dihydro-1-benzofuran-5-yl]-3,4-dihydro-2H-1-benzopyran-4-one = 6-({5,6-dihydroxy-2-[7-hydroxy-2-(4-hydroxy-3-methoxyphenyl)-3-(hydroxymethyl)-2,3-dihydro-1-benzofuran-5-yl]-4-oxo-3,4-dihydro-2H-1-benzopyran-7-yl}oxy)-3,4,5-trihydroxyoxane-2-carboxylic acid
5,6,7-trihydroxy-2-[7-hydroxy-2-(4-hydroxy-3-methoxyphenyl)-3-(hydroxymethyl)-2,3-dihydro-1-benzofuran-5-yl]-3,4-dihydro-2H-1-benzopyran-4-one = 6-({6,7-dihydroxy-2-[7-hydroxy-2-(4-hydroxy-3-methoxyphenyl)-3-(hydroxymethyl)-2,3-dihydro-1-benzofuran-5-yl]-4-oxo-3,4-dihydro-2H-1-benzopyran-5-yl}oxy)-3,4,5-trihydroxyoxane-2-carboxylic acid
5,6,7-trihydroxy-2-[7-hydroxy-2-(4-hydroxy-3-methoxyphenyl)-3-(hydroxymethyl)-2,3-dihydro-1-benzofuran-5-yl]-3,4-dihydro-2H-1-benzopyran-4-one = 3,4,5-trihydroxy-6-{[2-(4-hydroxy-3-methoxyphenyl)-3-(hydroxymethyl)-5-(5,6,7-trihydroxy-4-oxo-3,4-dihydro-2H-1-benzopyran-2-yl)-2,3-dihydro-1-benzofuran-7-yl]oxy}oxane-2-carboxylic acid
5,6,7-trihydroxy-2-[7-hydroxy-2-(4-hydroxy-3-methoxyphenyl)-3-(hydroxymethyl)-2,3-dihydro-1-benzofuran-5-yl]-3,4-dihydro-2H-1-benzopyran-4-one = 3,4,5-trihydroxy-6-{4-[7-hydroxy-3-(hydroxymethyl)-5-(5,6,7-trihydroxy-4-oxo-3,4-dihydro-2H-1-benzopyran-2-yl)-2,3-dihydro-1-benzofuran-2-yl]-2-methoxyphenoxy}oxane-2-carboxylic acid
5,6,7-trihydroxy-2-[7-hydroxy-2-(4-hydroxy-3-methoxyphenyl)-3-(hydroxymethyl)-2,3-dihydro-1-benzofuran-5-yl]-3,4-dihydro-2H-1-benzopyran-4-one = {4-[7-hydroxy-3-(hydroxymethyl)-5-(5,6,7-trihydroxy-4-oxo-3,4-dihydro-2H-1-benzopyran-2-yl)-2,3-dihydro-1-benzofuran-2-yl]-2-methoxyphenyl}oxidanesulfonic acid
5,6,7-trihydroxy-2-[7-hydroxy-2-(4-hydroxy-3-methoxyphenyl)-3-(hydroxymethyl)-2,3-dihydro-1-benzofuran-5-yl]-3,4-dihydro-2H-1-benzopyran-4-one = {[7-hydroxy-2-(4-hydroxy-3-methoxyphenyl)-5-(5,6,7-trihydroxy-4-oxo-3,4-dihydro-2H-1-benzopyran-2-yl)-2,3-dihydro-1-benzofuran-3-yl]methoxy}sulfonic acid
2-[6,7-dihydroxy-2-(4-hydroxy-3-methoxyphenyl)-3-(hydroxymethyl)-2,3-dihydro-1-benzofuran-5-yl]-5,7-dihydroxy-3,4-dihydro-2H-1-benzopyran-4-one = 6-{[5-(5,7-dihydroxy-4-oxo-3,4-dihydro-2H-1-benzopyran-2-yl)-7-hydroxy-2-(4-hydroxy-3-methoxyphenyl)-3-(hydroxymethyl)-2,3-dihydro-1-benzofuran-6-yl]oxy}-3,4,5-trihydroxyoxane-2-carboxylic acid
2-[6,7-dihydroxy-2-(4-hydroxy-3-methoxyphenyl)-3-(hydroxymethyl)-2,3-dihydro-1-benzofuran-5-yl]-5,7-dihydroxy-3,4-dihydro-2H-1-benzopyran-4-one = 6-({2-[6,7-dihydroxy-2-(4-hydroxy-3-methoxyphenyl)-3-(hydroxymethyl)-2,3-dihydro-1-benzofuran-5-yl]-5-hydroxy-4-oxo-3,4-dihydro-2H-1-benzopyran-7-yl}oxy)-3,4,5-trihydroxyoxane-2-carboxylic acid
2-[6,7-dihydroxy-2-(4-hydroxy-3-methoxyphenyl)-3-(hydroxymethyl)-2,3-dihydro-1-benzofuran-5-yl]-5,7-dihydroxy-3,4-dihydro-2H-1-benzopyran-4-one = 6-({2-[6,7-dihydroxy-2-(4-hydroxy-3-methoxyphenyl)-3-(hydroxymethyl)-2,3-dihydro-1-benzofuran-5-yl]-7-hydroxy-4-oxo-3,4-dihydro-2H-1-benzopyran-5-yl}oxy)-3,4,5-trihydroxyoxane-2-carboxylic acid
2-[6,7-dihydroxy-2-(4-hydroxy-3-methoxyphenyl)-3-(hydroxymethyl)-2,3-dihydro-1-benzofuran-5-yl]-5,7-dihydroxy-3,4-dihydro-2H-1-benzopyran-4-one = 6-{[5-(5,7-dihydroxy-4-oxo-3,4-dihydro-2H-1-benzopyran-2-yl)-6-hydroxy-2-(4-hydroxy-3-methoxyphenyl)-3-(hydroxymethyl)-2,3-dihydro-1-benzofuran-7-yl]oxy}-3,4,5-trihydroxyoxane-2-carboxylic acid
2-[6,7-dihydroxy-2-(4-hydroxy-3-methoxyphenyl)-3-(hydroxymethyl)-2,3-dihydro-1-benzofuran-5-yl]-5,7-dihydroxy-3,4-dihydro-2H-1-benzopyran-4-one = 6-{4-[5-(5,7-dihydroxy-4-oxo-3,4-dihydro-2H-1-benzopyran-2-yl)-6,7-dihydroxy-3-(hydroxymethyl)-2,3-dihydro-1-benzofuran-2-yl]-2-methoxyphenoxy}-3,4,5-trihydroxyoxane-2-carboxylic acid
2-[6,7-dihydroxy-2-(4-hydroxy-3-methoxyphenyl)-3-(hydroxymethyl)-2,3-dihydro-1-benzofuran-5-yl]-5,7-dihydroxy-3,4-dihydro-2H-1-benzopyran-4-one = {4-[5-(5,7-dihydroxy-4-oxo-3,4-dihydro-2H-1-benzopyran-2-yl)-6,7-dihydroxy-3-(hydroxymethyl)-2,3-dihydro-1-benzofuran-2-yl]-2-methoxyphenyl}oxidanesulfonic acid
2-[6,7-dihydroxy-2-(4-hydroxy-3-methoxyphenyl)-3-(hydroxymethyl)-2,3-dihydro-1-benzofuran-5-yl]-5,7-dihydroxy-3,4-dihydro-2H-1-benzopyran-4-one = {[5-(5,7-dihydroxy-4-oxo-3,4-dihydro-2H-1-benzopyran-2-yl)-6,7-dihydroxy-2-(4-hydroxy-3-methoxyphenyl)-2,3-dihydro-1-benzofuran-3-yl]methoxy}sulfonic acid
5,7-dihydroxy-2-[7-hydroxy-3-(hydroxymethyl)-2-(3-methoxyphenyl)-2,3-dihydro-1-benzofuran-5-yl]-3,4-dihydro-2H-1-benzopyran-4-one = 3,4,5-trihydroxy-6-({5-hydroxy-2-[7-hydroxy-3-(hydroxymethyl)-2-(3-methoxyphenyl)-2,3-dihydro-1-benzofuran-5-yl]-4-oxo-3,4-dihydro-2H-1-benzopyran-7-yl}oxy)oxane-2-carboxylic acid
5,7-dihydroxy-2-[7-hydroxy-3-(hydroxymethyl)-2-(3-methoxyphenyl)-2,3-dihydro-1-benzofuran-5-yl]-3,4-dihydro-2H-1-benzopyran-4-one = 3,4,5-trihydroxy-6-({7-hydroxy-2-[7-hydroxy-3-(hydroxymethyl)-2-(3-methoxyphenyl)-2,3-dihydro-1-benzofuran-5-yl]-4-oxo-3,4-dihydro-2H-1-benzopyran-5-yl}oxy)oxane-2-carboxylic acid
5,7-dihydroxy-2-[7-hydroxy-3-(hydroxymethyl)-2-(3-methoxyphenyl)-2,3-dihydro-1-benzofuran-5-yl]-3,4-dihydro-2H-1-benzopyran-4-one = 6-{[5-(5,7-dihydroxy-4-oxo-3,4-dihydro-2H-1-benzopyran-2-yl)-3-(hydroxymethyl)-2-(3-methoxyphenyl)-2,3-dihydro-1-benzofuran-7-yl]oxy}-3,4,5-trihydroxyoxane-2-carboxylic acid
5,7-dihydroxy-2-[7-hydroxy-3-(hydroxymethyl)-2-(3-methoxyphenyl)-2,3-dihydro-1-benzofuran-5-yl]-3,4-dihydro-2H-1-benzopyran-4-one = {[5-(5,7-dihydroxy-4-oxo-3,4-dihydro-2H-1-benzopyran-2-yl)-7-hydroxy-2-(3-methoxyphenyl)-2,3-dihydro-1-benzofuran-3-yl]methoxy}sulfonic acid
5,7-dihydroxy-2-[7-hydroxy-3-(hydroxymethyl)-2-(3-hydroxyphenyl)-2,3-dihydro-1-benzofuran-5-yl]-3,4-dihydro-2H-1-benzopyran-4-one = 3,4,5-trihydroxy-6-({5-hydroxy-2-[7-hydroxy-3-(hydroxymethyl)-2-(3-hydroxyphenyl)-2,3-dihydro-1-benzofuran-5-yl]-4-oxo-3,4-dihydro-2H-1-benzopyran-7-yl}oxy)oxane-2-carboxylic acid
5,7-dihydroxy-2-[7-hydroxy-3-(hydroxymethyl)-2-(3-hydroxyphenyl)-2,3-dihydro-1-benzofuran-5-yl]-3,4-dihydro-2H-1-benzopyran-4-one = 3,4,5-trihydroxy-6-({7-hydroxy-2-[7-hydroxy-3-(hydroxymethyl)-2-(3-hydroxyphenyl)-2,3-dihydro-1-benzofuran-5-yl]-4-oxo-3,4-dihydro-2H-1-benzopyran-5-yl}oxy)oxane-2-carboxylic acid
5,7-dihydroxy-2-[7-hydroxy-3-(hydroxymethyl)-2-(3-hydroxyphenyl)-2,3-dihydro-1-benzofuran-5-yl]-3,4-dihydro-2H-1-benzopyran-4-one = 6-{[5-(5,7-dihydroxy-4-oxo-3,4-dihydro-2H-1-benzopyran-2-yl)-3-(hydroxymethyl)-2-(3-hydroxyphenyl)-2,3-dihydro-1-benzofuran-7-yl]oxy}-3,4,5-trihydroxyoxane-2-carboxylic acid
5,7-dihydroxy-2-[7-hydroxy-3-(hydroxymethyl)-2-(3-hydroxyphenyl)-2,3-dihydro-1-benzofuran-5-yl]-3,4-dihydro-2H-1-benzopyran-4-one = 6-{3-[5-(5,7-dihydroxy-4-oxo-3,4-dihydro-2H-1-benzopyran-2-yl)-7-hydroxy-3-(hydroxymethyl)-2,3-dihydro-1-benzofuran-2-yl]phenoxy}-3,4,5-trihydroxyoxane-2-carboxylic acid
5,7-dihydroxy-2-[7-hydroxy-3-(hydroxymethyl)-2-(3-hydroxyphenyl)-2,3-dihydro-1-benzofuran-5-yl]-3,4-dihydro-2H-1-benzopyran-4-one = {3-[5-(5,7-dihydroxy-4-oxo-3,4-dihydro-2H-1-benzopyran-2-yl)-7-hydroxy-3-(hydroxymethyl)-2,3-dihydro-1-benzofuran-2-yl]phenyl}oxidanesulfonic acid
5,7-dihydroxy-2-[7-hydroxy-3-(hydroxymethyl)-2-(3-hydroxyphenyl)-2,3-dihydro-1-benzofuran-5-yl]-3,4-dihydro-2H-1-benzopyran-4-one = {[5-(5,7-dihydroxy-4-oxo-3,4-dihydro-2H-1-benzopyran-2-yl)-7-hydroxy-2-(3-hydroxyphenyl)-2,3-dihydro-1-benzofuran-3-yl]methoxy}sulfonic acid
5,7-dihydroxy-2-[7-hydroxy-2-(3-hydroxy-5-methoxyphenyl)-3-(hydroxymethyl)-2,3-dihydro-1-benzofuran-5-yl]-3,4-dihydro-2H-1-benzopyran-4-one = 6-{3-[5-(5,7-dihydroxy-4-oxo-3,4-dihydro-2H-1-benzopyran-2-yl)-7-hydroxy-3-(hydroxymethyl)-2,3-dihydro-1-benzofuran-2-yl]-5-methoxyphenoxy}-3,4,5-trihydroxyoxane-2-carboxylic acid
5,7-dihydroxy-2-[7-hydroxy-2-(3-hydroxy-5-methoxyphenyl)-3-(hydroxymethyl)-2,3-dihydro-1-benzofuran-5-yl]-3,4-dihydro-2H-1-benzopyran-4-one = 3,4,5-trihydroxy-6-({5-hydroxy-2-[7-hydroxy-2-(3-hydroxy-5-methoxyphenyl)-3-(hydroxymethyl)-2,3-dihydro-1-benzofuran-5-yl]-4-oxo-3,4-dihydro-2H-1-benzopyran-7-yl}oxy)oxane-2-carboxylic acid
5,7-dihydroxy-2-[7-hydroxy-2-(3-hydroxy-5-methoxyphenyl)-3-(hydroxymethyl)-2,3-dihydro-1-benzofuran-5-yl]-3,4-dihydro-2H-1-benzopyran-4-one = 3,4,5-trihydroxy-6-({7-hydroxy-2-[7-hydroxy-2-(3-hydroxy-5-methoxyphenyl)-3-(hydroxymethyl)-2,3-dihydro-1-benzofuran-5-yl]-4-oxo-3,4-dihydro-2H-1-benzopyran-5-yl}oxy)oxane-2-carboxylic acid
5,7-dihydroxy-2-[7-hydroxy-2-(3-hydroxy-5-methoxyphenyl)-3-(hydroxymethyl)-2,3-dihydro-1-benzofuran-5-yl]-3,4-dihydro-2H-1-benzopyran-4-one = 6-{[5-(5,7-dihydroxy-4-oxo-3,4-dihydro-2H-1-benzopyran-2-yl)-2-(3-hydroxy-5-methoxyphenyl)-3-(hydroxymethyl)-2,3-dihydro-1-benzofuran-7-yl]oxy}-3,4,5-trihydroxyoxane-2-carboxylic acid
5,7-dihydroxy-2-[7-hydroxy-2-(3-hydroxy-5-methoxyphenyl)-3-(hydroxymethyl)-2,3-dihydro-1-benzofuran-5-yl]-3,4-dihydro-2H-1-benzopyran-4-one = {[5-(5,7-dihydroxy-4-oxo-3,4-dihydro-2H-1-benzopyran-2-yl)-7-hydroxy-2-(3-hydroxy-5-methoxyphenyl)-2,3-dihydro-1-benzofuran-3-yl]methoxy}sulfonic acid
5-(5,7-dihydroxy-4-oxo-3,4-dihydro-2H-1-benzopyran-2-yl)-7-hydroxy-2-(4-hydroxy-3-methoxyphenyl)-2,3-dihydro-1-benzofuran-3-carboxylic acid = 5-{7-[(6-carboxy-3,4,5-trihydroxyoxan-2-yl)oxy]-5-hydroxy-4-oxo-3,4-dihydro-2H-1-benzopyran-2-yl}-7-hydroxy-2-(4-hydroxy-3-methoxyphenyl)-2,3-dihydro-1-benzofuran-3-carboxylic acid
5-(5,7-dihydroxy-4-oxo-3,4-dihydro-2H-1-benzopyran-2-yl)-7-hydroxy-2-(4-hydroxy-3-methoxyphenyl)-2,3-dihydro-1-benzofuran-3-carboxylic acid = 5-{5-[(6-carboxy-3,4,5-trihydroxyoxan-2-yl)oxy]-7-hydroxy-4-oxo-3,4-dihydro-2H-1-benzopyran-2-yl}-7-hydroxy-2-(4-hydroxy-3-methoxyphenyl)-2,3-dihydro-1-benzofuran-3-carboxylic acid
5-(5,7-dihydroxy-4-oxo-3,4-dihydro-2H-1-benzopyran-2-yl)-7-hydroxy-2-(4-hydroxy-3-methoxyphenyl)-2,3-dihydro-1-benzofuran-3-carboxylic acid = 7-[(6-carboxy-3,4,5-trihydroxyoxan-2-yl)oxy]-5-(5,7-dihydroxy-4-oxo-3,4-dihydro-2H-1-benzopyran-2-yl)-2-(4-hydroxy-3-methoxyphenyl)-2,3-dihydro-1-benzofuran-3-carboxylic acid
5-(5,7-dihydroxy-4-oxo-3,4-dihydro-2H-1-benzopyran-2-yl)-7-hydroxy-2-(4-hydroxy-3-methoxyphenyl)-2,3-dihydro-1-benzofuran-3-carboxylic acid = 2-{4-[(6-carboxy-3,4,5-trihydroxyoxan-2-yl)oxy]-3-methoxyphenyl}-5-(5,7-dihydroxy-4-oxo-3,4-dihydro-2H-1-benzopyran-2-yl)-7-hydroxy-2,3-dihydro-1-benzofuran-3-carboxylic acid
5-(5,7-dihydroxy-4-oxo-3,4-dihydro-2H-1-benzopyran-2-yl)-7-hydroxy-2-(4-hydroxy-3-methoxyphenyl)-2,3-dihydro-1-benzofuran-3-carboxylic acid = 6-[5-(5,7-dihydroxy-4-oxo-3,4-dihydro-2H-1-benzopyran-2-yl)-7-hydroxy-2-(4-hydroxy-3-methoxyphenyl)-2,3-dihydro-1-benzofuran-3-carbonyloxy]-3,4,5-trihydroxyoxane-2-carboxylic acid
5-(5,7-dihydroxy-4-oxo-3,4-dihydro-2H-1-benzopyran-2-yl)-7-hydroxy-2-(4-hydroxy-3-methoxyphenyl)-2,3-dihydro-1-benzofuran-3-carboxylic acid = 5-(5,7-dihydroxy-4-oxo-3,4-dihydro-2H-1-benzopyran-2-yl)-7-hydroxy-2-[3-methoxy-4-(sulfooxy)phenyl]-2,3-dihydro-1-benzofuran-3-carboxylic acid
5-(5,7-dihydroxy-4-oxo-3,4-dihydro-2H-1-benzopyran-2-yl)-7-hydroxy-2-(3-methoxyphenyl)-2,3-dihydro-1-benzofuran-3-carbaldehyde = 6-({2-[3-formyl-7-hydroxy-2-(3-methoxyphenyl)-2,3-dihydro-1-benzofuran-5-yl]-5-hydroxy-4-oxo-3,4-dihydro-2H-1-benzopyran-7-yl}oxy)-3,4,5-trihydroxyoxane-2-carboxylic acid
5-(5,7-dihydroxy-4-oxo-3,4-dihydro-2H-1-benzopyran-2-yl)-7-hydroxy-2-(3-methoxyphenyl)-2,3-dihydro-1-benzofuran-3-carbaldehyde = 6-({2-[3-formyl-7-hydroxy-2-(3-methoxyphenyl)-2,3-dihydro-1-benzofuran-5-yl]-7-hydroxy-4-oxo-3,4-dihydro-2H-1-benzopyran-5-yl}oxy)-3,4,5-trihydroxyoxane-2-carboxylic acid
5-(5,7-dihydroxy-4-oxo-3,4-dihydro-2H-1-benzopyran-2-yl)-7-hydroxy-2-(3-methoxyphenyl)-2,3-dihydro-1-benzofuran-3-carbaldehyde = 6-{[5-(5,7-dihydroxy-4-oxo-3,4-dihydro-2H-1-benzopyran-2-yl)-3-formyl-2-(3-methoxyphenyl)-2,3-dihydro-1-benzofuran-7-yl]oxy}-3,4,5-trihydroxyoxane-2-carboxylic acid
5-(5,7-dihydroxy-4-oxo-3,4-dihydro-2H-1-benzopyran-2-yl)-7-hydroxy-2-(3-methoxyphenyl)-2,3-dihydro-1-benzofuran-3-carboxylic acid = 5-{7-[(6-carboxy-3,4,5-trihydroxyoxan-2-yl)oxy]-5-hydroxy-4-oxo-3,4-dihydro-2H-1-benzopyran-2-yl}-7-hydroxy-2-(3-methoxyphenyl)-2,3-dihydro-1-benzofuran-3-carboxylic acid
5-(5,7-dihydroxy-4-oxo-3,4-dihydro-2H-1-benzopyran-2-yl)-7-hydroxy-2-(3-methoxyphenyl)-2,3-dihydro-1-benzofuran-3-carboxylic acid = 5-{5-[(6-carboxy-3,4,5-trihydroxyoxan-2-yl)oxy]-7-hydroxy-4-oxo-3,4-dihydro-2H-1-benzopyran-2-yl}-7-hydroxy-2-(3-methoxyphenyl)-2,3-dihydro-1-benzofuran-3-carboxylic acid
5-(5,7-dihydroxy-4-oxo-3,4-dihydro-2H-1-benzopyran-2-yl)-7-hydroxy-2-(3-methoxyphenyl)-2,3-dihydro-1-benzofuran-3-carboxylic acid = 7-[(6-carboxy-3,4,5-trihydroxyoxan-2-yl)oxy]-5-(5,7-dihydroxy-4-oxo-3,4-dihydro-2H-1-benzopyran-2-yl)-2-(3-methoxyphenyl)-2,3-dihydro-1-benzofuran-3-carboxylic acid
5-(5,7-dihydroxy-4-oxo-3,4-dihydro-2H-1-benzopyran-2-yl)-7-hydroxy-2-(3-methoxyphenyl)-2,3-dihydro-1-benzofuran-3-carboxylic acid = 6-[5-(5,7-dihydroxy-4-oxo-3,4-dihydro-2H-1-benzopyran-2-yl)-7-hydroxy-2-(3-methoxyphenyl)-2,3-dihydro-1-benzofuran-3-carbonyloxy]-3,4,5-trihydroxyoxane-2-carboxylic acid
5,6,7-trihydroxy-2-[7-hydroxy-3-(hydroxymethyl)-2-(3-methoxyphenyl)-2,3-dihydro-1-benzofuran-5-yl]-3,4-dihydro-2H-1-benzopyran-4-one = 6-({5,7-dihydroxy-2-[7-hydroxy-3-(hydroxymethyl)-2-(3-methoxyphenyl)-2,3-dihydro-1-benzofuran-5-yl]-4-oxo-3,4-dihydro-2H-1-benzopyran-6-yl}oxy)-3,4,5-trihydroxyoxane-2-carboxylic acid
5,6,7-trihydroxy-2-[7-hydroxy-3-(hydroxymethyl)-2-(3-methoxyphenyl)-2,3-dihydro-1-benzofuran-5-yl]-3,4-dihydro-2H-1-benzopyran-4-one = 6-({5,6-dihydroxy-2-[7-hydroxy-3-(hydroxymethyl)-2-(3-methoxyphenyl)-2,3-dihydro-1-benzofuran-5-yl]-4-oxo-3,4-dihydro-2H-1-benzopyran-7-yl}oxy)-3,4,5-trihydroxyoxane-2-carboxylic acid
5,6,7-trihydroxy-2-[7-hydroxy-3-(hydroxymethyl)-2-(3-methoxyphenyl)-2,3-dihydro-1-benzofuran-5-yl]-3,4-dihydro-2H-1-benzopyran-4-one = 6-({6,7-dihydroxy-2-[7-hydroxy-3-(hydroxymethyl)-2-(3-methoxyphenyl)-2,3-dihydro-1-benzofuran-5-yl]-4-oxo-3,4-dihydro-2H-1-benzopyran-5-yl}oxy)-3,4,5-trihydroxyoxane-2-carboxylic acid
5,6,7-trihydroxy-2-[7-hydroxy-3-(hydroxymethyl)-2-(3-methoxyphenyl)-2,3-dihydro-1-benzofuran-5-yl]-3,4-dihydro-2H-1-benzopyran-4-one = 3,4,5-trihydroxy-6-{[3-(hydroxymethyl)-2-(3-methoxyphenyl)-5-(5,6,7-trihydroxy-4-oxo-3,4-dihydro-2H-1-benzopyran-2-yl)-2,3-dihydro-1-benzofuran-7-yl]oxy}oxane-2-carboxylic acid
5,6,7-trihydroxy-2-[7-hydroxy-3-(hydroxymethyl)-2-(3-methoxyphenyl)-2,3-dihydro-1-benzofuran-5-yl]-3,4-dihydro-2H-1-benzopyran-4-one = {[7-hydroxy-2-(3-methoxyphenyl)-5-(5,6,7-trihydroxy-4-oxo-3,4-dihydro-2H-1-benzopyran-2-yl)-2,3-dihydro-1-benzofuran-3-yl]methoxy}sulfonic acid
2-[6,7-dihydroxy-3-(hydroxymethyl)-2-(3-methoxyphenyl)-2,3-dihydro-1-benzofuran-5-yl]-5,7-dihydroxy-3,4-dihydro-2H-1-benzopyran-4-one = 6-{[5-(5,7-dihydroxy-4-oxo-3,4-dihydro-2H-1-benzopyran-2-yl)-7-hydroxy-3-(hydroxymethyl)-2-(3-methoxyphenyl)-2,3-dihydro-1-benzofuran-6-yl]oxy}-3,4,5-trihydroxyoxane-2-carboxylic acid
2-[6,7-dihydroxy-3-(hydroxymethyl)-2-(3-methoxyphenyl)-2,3-dihydro-1-benzofuran-5-yl]-5,7-dihydroxy-3,4-dihydro-2H-1-benzopyran-4-one = 6-({2-[6,7-dihydroxy-3-(hydroxymethyl)-2-(3-methoxyphenyl)-2,3-dihydro-1-benzofuran-5-yl]-5-hydroxy-4-oxo-3,4-dihydro-2H-1-benzopyran-7-yl}oxy)-3,4,5-trihydroxyoxane-2-carboxylic acid
2-[6,7-dihydroxy-3-(hydroxymethyl)-2-(3-methoxyphenyl)-2,3-dihydro-1-benzofuran-5-yl]-5,7-dihydroxy-3,4-dihydro-2H-1-benzopyran-4-one = 6-({2-[6,7-dihydroxy-3-(hydroxymethyl)-2-(3-methoxyphenyl)-2,3-dihydro-1-benzofuran-5-yl]-7-hydroxy-4-oxo-3,4-dihydro-2H-1-benzopyran-5-yl}oxy)-3,4,5-trihydroxyoxane-2-carboxylic acid
2-[6,7-dihydroxy-3-(hydroxymethyl)-2-(3-methoxyphenyl)-2,3-dihydro-1-benzofuran-5-yl]-5,7-dihydroxy-3,4-dihydro-2H-1-benzopyran-4-one = 6-{[5-(5,7-dihydroxy-4-oxo-3,4-dihydro-2H-1-benzopyran-2-yl)-6-hydroxy-3-(hydroxymethyl)-2-(3-methoxyphenyl)-2,3-dihydro-1-benzofuran-7-yl]oxy}-3,4,5-trihydroxyoxane-2-carboxylic acid
2-[6,7-dihydroxy-3-(hydroxymethyl)-2-(3-methoxyphenyl)-2,3-dihydro-1-benzofuran-5-yl]-5,7-dihydroxy-3,4-dihydro-2H-1-benzopyran-4-one = {[5-(5,7-dihydroxy-4-oxo-3,4-dihydro-2H-1-benzopyran-2-yl)-6,7-dihydroxy-2-(3-methoxyphenyl)-2,3-dihydro-1-benzofuran-3-yl]methoxy}sulfonic acid
5-[(E)-2-{4-hydroxy-3-[(1E)-4-hydroxy-3-methylidenebut-1-en-1-yl]phenyl}ethenyl]benzene-1,3-diol = 3,4,5-trihydroxy-6-{3-hydroxy-5-[(E)-2-{4-hydroxy-3-[(1E)-4-hydroxy-3-methylidenebut-1-en-1-yl]phenyl}ethenyl]phenoxy}oxane-2-carboxylic acid
5-[(E)-2-{4-hydroxy-3-[(1E)-4-hydroxy-3-methylidenebut-1-en-1-yl]phenyl}ethenyl]benzene-1,3-diol = 6-{4-[(E)-2-(3,5-dihydroxyphenyl)ethenyl]-2-[(1E)-4-hydroxy-3-methylidenebut-1-en-1-yl]phenoxy}-3,4,5-trihydroxyoxane-2-carboxylic acid
5-(3-{4-hydroxy-3-[(1E)-3-methylbuta-1,3-dien-1-yl]phenyl}oxiran-2-yl)benzene-1,3-diol = 2-amino-4-({1-[(carboxymethyl)-C-hydroxycarbonimidoyl]-2-{[1-(3,5-dihydroxyphenyl)-2-hydroxy-2-{4-hydroxy-3-[(1E)-3-methylbuta-1,3-dien-1-yl]phenyl}ethyl]sulfanyl}ethyl}-C-hydroxycarbonimidoyl)butanoic acid
5-[(E)-2-{4-hydroxy-3-[3-(prop-1-en-2-yl)oxiran-2-yl]phenyl}ethenyl]benzene-1,3-diol = 2-amino-4-({1-[(carboxymethyl)-C-hydroxycarbonimidoyl]-2-[(1-{5-[(E)-2-(3,5-dihydroxyphenyl)ethenyl]-2-hydroxyphenyl}-2-hydroxy-3-methylbut-3-en-1-yl)sulfanyl]ethyl}-C-hydroxycarbonimidoyl)butanoic acid
5-[(E)-2-{4-hydroxy-3-[3-(prop-1-en-2-yl)oxiran-2-yl]phenyl}ethenyl]benzene-1,3-diol = 2-amino-4-({1-[(carboxymethyl)-C-hydroxycarbonimidoyl]-2-[(1-{5-[(E)-2-(3,5-dihydroxyphenyl)ethenyl]-2-hydroxyphenyl}-1-hydroxy-3-methylbut-3-en-2-yl)sulfanyl]ethyl}-C-hydroxycarbonimidoyl)butanoic acid
5-[(E)-2-{4-hydroxy-3-[2-(2-methyloxiran-2-yl)ethenyl]phenyl}ethenyl]benzene-1,3-diol = 2-amino-4-({1-[(carboxymethyl)-C-hydroxycarbonimidoyl]-2-{[(3E)-4-{5-[(E)-2-(3,5-dihydroxyphenyl)ethenyl]-2-hydroxyphenyl}-1-hydroxy-2-methylbut-3-en-2-yl]sulfanyl}ethyl}-C-hydroxycarbonimidoyl)butanoic acid
7,14-dihydroxy-6-methoxy-4,12-dimethyl-5-(3-methylbutanoyl)-10-oxo-2,9-dioxatricyclo[9.4.0.0³,⁸]pentadeca-1(11),3(8),4,6,12,14-hexaene-15-carbaldehyde = 6-{[15-formyl-7-hydroxy-6-methoxy-4,12-dimethyl-5-(3-methylbutanoyl)-10-oxo-2,9-dioxatricyclo[9.4.0.0³,⁸]pentadeca-1(11),3(8),4,6,12,14-hexaen-14-yl]oxy}-3,4,5-trihydroxyoxane-2-carboxylic acid